4-aminobutanoate degradation (PW002382)

Organism: Saccharomyces cerevisiae S288C
Source: YMDB

Reactions of these enzymes among the pathway's metabolites
1. gamma-Aminobutyric acid + Oxoglutaric acid <=> L-Glutamic acid + Succinic acid semialdehyde; enzyme: Acetylornithine aminotransferase, mitochondrial (ARG8)
2. Succinic acid semialdehyde + NAD + Water => Succinic acid + NADH + 2 Hydrogen Ion; enzyme: Delta-1-pyrroline-5-carboxylate dehydrogenase, mitochondrial (PUT2)

Proteins
Acetylornithine aminotransferase, mitochondrial (ARG8, YOL140W, P18544); Delta-1-pyrroline-5-carboxylate dehydrogenase, mitochondrial (PUT2, YHR037W, P07275)

Metabolites
NAD; NADH; Oxoglutaric acid; Succinic acid semialdehyde; L-Glutamic acid; gamma-Aminobutyric acid; Succinic acid; hydron; water